Interleukin-8 (gene IL8, UniProt P10145, HMDBP02377, locus 4q13-q21); also called (Ala-IL-8)77, (Ser-IL-8)72, C-X-C motif chemokine 8, Emoctakin, GCP-1, GCP/IL-8 protein I, GCP/IL-8 protein II, GCP/IL-8 protein III, GCP/IL-8 protein IV, GCP/IL-8 protein V, GCP/IL-8 protein VI, Granulocyte chemotactic protein 1, IL-8, IL-8(1-77), IL-8(5-77), IL-8(6-77), IL-8(7-77), IL-8(8-77), IL-8(9-77), IL8/NAP1 form I, IL8/NAP1 form II, IL8/NAP1 form III, IL8/NAP1 form IV, IL8/NAP1 form V, IL8/NAP1 form VI, Interleukin-8, LYNAP, Lymphocyte-derived neutrophil-activating factor, MDNCF, MDNCF-a, MDNCF-b, MDNCF-c, MONAP, Monocyte-derived neutrophil chemotactic factor, Monocyte-derived neutrophil-activating peptide, NAF, NAP-1, Neutrophil-activating factor, Neutrophil-activating protein 1, Protein 3-10C, T-cell chemotactic factor

Organism: Homo sapiens
Type: enzyme
Location: Secreted
General function: Involved in cytokine activity
Specific function: IL-8 is a chemotactic factor that attracts neutrophils, basophils, and T-cells, but not monocytes. It is also involved in neutrophil activation. It is released from several cell types in response to an inflammatory stimulus. IL-8(6-77) has a 5-10-fold higher activity on neutrophil activation, IL-8(5-77) has increased activity on neutrophil activation and IL-8(7-77) has a higher affinity to receptors CXCR1 and CXCR2 as compared to IL-8(1-77), respectively
Domains: IL8 (PF00048)

Associated metabolites:
Simvastatin; Salbutamol

Gene Ontology:
Component: extracellular region
Function: chemokine activity; cytokine activity; binding; receptor binding; protein binding
Process: immune system process; immune response

References:
PMID 14702039, PMID 15489334, PMID 2655583, PMID 2953813, PMID 3260265, PMID 2663993, PMID 2664463, PMID 2200751, PMID 2523801, PMID 2145175, PMID 2648135, PMID 2659722, PMID 1755384, PMID 8344717, PMID 3279957, PMID 3480540, PMID 3322281, PMID 2212672, PMID 2007144, PMID 11023497, PMID 11978786, PMID 1639201, PMID 14711052, PMID 2681204, PMID 2184886, PMID 8631339, PMID 10368283, PMID 2182630, PMID 2005614, PMID 1988949, PMID 10707023